UMP biosynthesis via salvage pathway in Desulfovibrio desulfuricans (strain ATCC 27774 / DSM 6949 / MB)

Class: Pyrimidine metabolism

Sub-pathway: UMP from uracil
Step 1 of 1: Uracil phosphoribosyltransferase, gene upp (Ddes_0996), UniProt B8IZH6, EC 2.4.2.9
  UMP + diphosphate = 5-phospho-alpha-D-ribose 1-diphosphate + uracil [RHEA:13017]
  Cofactors: Mg(2+)
  Regulation: Allosterically activated by GTP.
  Evidence for the pathway: by sequence model
